Oas1a: innate immunity interactions
Curated in InnateDB. Organism: Mus musculus.

- Oas1a interacts with Stat2 (physical association; Oas1a dna). chromatin immunoprecipitation assay, macrophage, bone marrow, PMID 21379341